phenoxyacetic acid
Danio rerio, Comparative Toxicogenomics Database, MeSH C415326

Phenoxyacetic acid affects the expression of mRNA:
- cd99l2, col1a2, col9a2, dct, ephx1, fabp10a, fabp2, fabp7a, fads2, gatm, gnat2, icn, klf2a, msh6, opn1lw1, opn1mw1, pcna, pvalb5, pvalb8, rbbp4, rbp2a, rps3, rrm2, serpina1, spon2b, tbx5a, tyms (PMID 21621602)
